SPO11: pathway-derived functional interactions
Reactome functional interaction network. Organism: Homo sapiens.

SPO11 is acted on by [catalysis] MRE11, NBN, RAD50, RBBP8.